A compound

Properties:
  Formula: C23H19ClF3NO3
  Exact mass: 449.1006
  Mol weight: 449.85

Classification:
  Pesticides > Pesticides > Insecticides > Pyrethroid insecticides

This compound is Cyhalothrin.
KEGG compound C10983

Comment:
  Same as: D07762

Cross-references:
  CAS: 68085-85-8
  PubChem: 13166
  ChEBI: 4035
  J-GLOBAL: J18.747J
